Transketolase-like protein 1 (gene TKTL1, UniProt P51854, HMDBP00800, locus Xq28); also called TK 2, Transketolase 2, Transketolase-related protein

Organism: Homo sapiens
EC: 2.2.1.1
Location: Nucleus; Cytoplasm
General function: Involved in catalytic activity
Specific function: Catalyzes the transfer of a two-carbon ketol group from a ketose donor to an aldose acceptor, via a covalent intermediate with the cofactor thiamine pyrophosphate (By similarity).
Domains: Transket_pyr (PF02779), Transketolase_C (PF02780), Transketolase_N (PF00456)

Reactions
reaction R01067 (experimental data)
reaction R01641 (experimental data)
reaction R01830 (experimental data)
Aminofructose 6-phosphate + D-Ribose 5-phosphate = Iminoerythrose 4-phosphate + D-Sedoheptulose 7-phosphate (experimental data; R06590)

Pathways
Pentose phosphate pathway (map00030)

Associated metabolites
Calcium; Thiamine pyrophosphate; Sedoheptulose; Magnesium; D-Ribulose 5-phosphate; Xylulose 5-phosphate; D-Sedoheptulose 7-phosphate; D-Erythrose 4-phosphate; D-Ribose 5-phosphate; Beta-D-Fructose 6-phosphate; Glyceraldehyde 3-phosphate; Aminofructose 6-phosphate; Iminoerythrose 4-phosphate

Gene Ontology
Biological process: thiamine metabolic process; glucose catabolic process
Cellular component: nucleus; cytoplasm
Function: catalytic activity
Molecular function: metal ion binding; transketolase activity
Process: metabolic process

References
PMID 14702039, PMID 15489334, PMID 15772651, PMID 8838793, PMID 15991799, PMID 16465194, PMID 16969476